ELL2: pathway-derived functional interactions
Reactome functional interaction network. Organism: Homo sapiens.

ELL2 is acted on by [activation] PCF11, SSU72, SUPT4H1, SUPT5H.
ELL2 is acted on by [catalysis, same complex, shared input] CCNK, CCNT1, CCNT2, CDK7, CDK9, GTF2A1, GTF2A2, GTF2B, GTF2E1, GTF2E2, GTF2F1, GTF2F2, POLR2A, POLR2B, POLR2C, POLR2D, POLR2E, POLR2F, POLR2G, POLR2H, POLR2I, POLR2J, POLR2K, POLR2L, POU2F1, POU2F2, RPAP2, RPRD1A, RPRD1B, RPRD2, SNAPC1, SNAPC2, SNAPC3, SNAPC4, SNAPC5, SP1, TAF11, TAF13, TAF5, TAF6, TAF8, TAF9, TBP, ZNF143.
ELL2 is functionally linked, without direction, to [same complex, shared input] INTS1, INTS10, INTS11, INTS12, INTS13, INTS14, INTS2, INTS3, INTS4, INTS5, INTS6, INTS7, INTS8, INTS9, NABP1, NABP2, NCBP1, NCBP2, PHAX, SRRT.
ELL2 is functionally linked, without direction, to [same complex] ICE1, ICE2, ZC3H8.